Investigating the Therapeutic Mechanisms of Honeysuckle (China) in Sepsis Through Network Pharmacology and Experimental Validation
Investigating the Therapeutic Mechanisms of Honeysuckle (China) in Sepsis Through Network Pharmacology and Experimental Validation. Pingping Liu, et al. Infect Drug Resist. 2025;18(NA). PMC12235022, F6

Figure 8 Diagram depicting the network connections between targets and signaling pathways

Possible Homo sapiens genes, matched automatically to the figure's text: BCL2, MMP3, TLR3, PRKCD, MTOR, HSPD1, NR4A1, IFNAR2, ADM2, CD86, CD14, JUND, HSPA1B, VWF, TEK, IL4, JUN, GHR, TLR9, NOX4, FCGR2A, EGF, EPO, TNF, EDNRB, CD27, CD247, MAPK8, TSC2, CNR2, H4C4, VLDLR, PF4, CASP12, BAX, SQSTM1, CXCL12, GSK3B, LY96, GRP, FN1, CRH, IL17A, PTK2B, HLA-DRA, PSPN, ADM, RET, CTSC, APLN, LEP, 100187907, ADAR, TRPM7, PIK3CD, HDAC4, ITGAX, CCL4, APOE, CYBA, MAPK3, CRP, UBA1, ITPR3, VIM, EDNRA, CXCR1, PLAU, IRAK4, ANGPT2, GDNF, MYC, VIP, AIM2, LTA, ITGAM, CXCL2, TNC, FOS, SYK, THPO, MDM2, CCL2, APC, VDR, NLRX1, TERT, CS, MCL1, DUSP6, TNFSF10, MAPK14, CTSB, TP53, NOD2, SNCA, CD40, FAS, ACTB, CXCR2, IL31, IGF1, ACTR2, C3, CREBBP, ACKR3, IL2RA, ATP2A2, PRKACG, PPARG, CD44, AVP, BECN1, RELA, SPP1, RYR2, CD3D, CLEC7A, PTPN11, HSPA4, JAK2, SOCS3, BDNF, STAT3, TAB3, SOCS1, PRKCA, P2RY11, SLC2A1, ATG7, ARRB2, CD74, KEAP1, FZD4, CCK, CSF2, CISH, BTK, COMP, SST, SIGLEC9, CALCA, ZAP70, NRTN, SELE, CDKN1A, CD19, IRF3, BLNK, TLR4, FASLG, NAMPT, TLR2, PTEN, HMOX1, IL2, DEFB4A, BAD, HLA-B, EP300, EDN3, MEFV, CASP9, SOD2, IL19, PLG, ITGAL, CCL20, POMC, ARTN, CAT, MFN2, PLCG1, MRC1, CSF3, PTH, CALML3, PKM, TSLP, NOS2, CXCR4, FGA, AGT, IL32, AGER, IFNG, IL18, TXN
